FBXO5 (Homo sapiens): relations recorded in Comparative Toxicogenomics Database
Gene-to-gene relations here were derived automatically, often by joining two papers through a shared chemical. They need not mean that one gene acts on the other.

FBXO5 has its expression controlled by CYP3A4 [PMID 33884520]; NOG [PMID 27188386].
FBXO5 is affected by (-)-demecolcine [PMID 23649840]; 17beta-estradiol [PMID 16474171, 19167446]; 2,3,7,8-tetrachlorodibenzodioxine [PMID 21570461, 21802500, 22574217, 33387578, 34747641]; 2-methylcholine [PMID 21179406]; 2-palmitoylglycerol [PMID 37199045]; 4,4'-sulfonyldiphenol [PMID 31601247]; 5-fluorouracil [PMID 16557594, 19272435]; Copper [PMID 20971185]; Dasatinib [PMID 20579391]; Enterolactone [PMID 19167446]; N-Nitrosopyrrolidine [PMID 32234424]; N-methyl-4-phenylpyridinium [PMID 24810058]; Resveratrol [PMID 19167446]; Silver [PMID 26014281]; Vincristine [PMID 23649840]; acrylamide [PMID 32763439]; aflatoxin B1 [PMID 19770486, 20106945, 23630614, 27153756]; all-trans-retinoic acid [PMID 18230668, 33167477]; aristolochic acid A [PMID 33212167]; azathioprine [PMID 22623647]; benzo[a]pyrene [PMID 21632981, 21802500, 22316170, 32234424]; benzo[a]pyrene diol epoxide I [PMID 20382639]; bis(2-chloroethyl) sulfide [PMID 25102026]; bisphenol A [PMID 16474171, 21786754, 25181051, 29275510, 30903817, 31601247 and 1 more]; cadmium atom [PMID 21120746].
FBXO5 is affected by caffeine [PMID 35688186]; calcitriol [PMID 21592394]; carbamazepine [PMID 25979313]; chromium(6+) [PMID 21670593]; cisplatin [PMID 27392435, 27594783]; cobalt dichloride [PMID 19320972]; copper(II) oxide [PMID 22077320]; copper(II) sulfate [PMID 19549813]; coumestrol [PMID 19167446]; crotonaldehyde [PMID 20471460]; cyclosporin A [PMID 20106945, 21632981, 25562108, 27989131]; diazinon [PMID 22964155]; disodium selenite [PMID 24383545]; dorsomorphin [PMID 27188386]; doxorubicin [PMID 29803840]; fulvestrant [PMID 19016759]; genistein [PMID 16474171]; geraniol [PMID 27683099]; hydroquinone [PMID 23416264]; leflunomide [PMID 28988120]; lucanthone [PMID 21148553]; methyl methanesulfonate [PMID 23649840]; nickel atom [PMID 25583101]; nocodazole [PMID 21670593]; paclitaxel [PMID 27769712].
FBXO5 is affected by palbociclib [PMID 22869556]; paracetamol [PMID 22230336]; perfluorooctanoic acid [PMID 36326898]; phenylmercury acetate [PMID 26272509, 27188386]; polychlorobiphenyl [PMID 16474171]; propanal [PMID 26079696]; quercetin [PMID 21632981]; ribonucleotide; rotenone [PMID 29955902, 33512557]; silicon dioxide [PMID 25351596]; sirolimus [PMID 19016759]; sodium dodecyl sulfate [PMID 31734321]; sunitinib [PMID 31533062]; testosterone [PMID 21592394]; trichostatin A [PMID 15901671, 26272509, 27188386]; urethane [PMID 28818685]; valproic acid [PMID 15799026, 15901671, 23179753, 25979313, 27188386, 28001369]; vanadyl sulfate [PMID 16330358].